Enzyme: aureolysin
EC 3.4.24.29
Class: Hydrolases > Acting on peptide bonds (peptidases) > Metalloendopeptidases
Also called: Staphylococcus aureus neutral proteinase; Staphylococcus aureus neutral protease

## Reaction
* Cleavage of insulin B chain with specificity similar to that of thermolysin, preferring hydrophobic P1' residue. Activates the glutamyl endopeptidase (EC 3.4.21.19) of Staphylococcus aureus

## Comment
* A metalloenzyme from S. aureus earlier confused with staphylokinase (a non-enzymic activator of plasminogen).

## Orthologs
* aureolysin (aur, K01401)

## History
* EC 3.4.24.29 created 1972 as EC 3.4.24.4, part transferred 1992 to EC 3.4.24.29

## References
* Arvidson S. Studies on extracellular proteolytic enzymes from Staphylococcus aureus. II. Isolation and characterization of an EDTA-sensitive protease. Biochim Biophys Acta 302:149-57 (1973) PMID:4632563
* Saheb SA. [Purification and characterization of an extracellular protease from Staphylococcus aureus inhibited by EDTA] Biochimie 58:793-804 (1976) PMID:823980
* Drapeau GR. Role of metalloprotease in activation of the precursor of staphylococcal protease. J Bacteriol 136:607-13 (1978) PMID:711676
* Potempa J et al. Stabilization vs. degradation of Staphylococcus aureus metalloproteinase. Biochim Biophys Acta 993:301-4 (1989) PMID:2512988
